Organism: Pseudomonas aeruginosa PAO1
Location: Unknown
General function: protein secretion by the type III secretion system, pathogenesis, protein transport, protein secretion

Protein: type III export protein PscI (pscI, PA1722)